Causal activity model. Organism: Mus musculus.

1. activity of Muc19 [PMID 37475871]
   occurs in: lung [PMID 37475871]
   is causally upstream of or within B cell differentiation [PMID 37475871]
2. activity of Muc19 [PMID 37475871]
   occurs in: lung [PMID 37475871]
   is causally upstream of or within type 2 immune response [PMID 37475871]
3. activity of Muc19 [PMID 37475871]
   occurs in: lung [PMID 37475871]
   is causally upstream of or within follicular B cell differentiation [PMID 37475871]
4. activity of Muc19 [PMID 37475871]
   occurs in: lung [PMID 37475871]
   is causally upstream of or within inflammatory response [PMID 37475871]
5. activity of Muc19 [PMID 37475871]
   occurs in: salivary gland [PMID 37475871]
   is causally upstream of or within T cell proliferation [PMID 37475871]
6. activity of Muc19 [PMID 37475871]
   is causally upstream of or within salivary gland development [PMID 37475871]
7. activity of Muc19 [PMID 37475871]
   is causally upstream of or within lacrimal gland development [PMID 37475871]
8. activity of Muc19 [PMID 37475871]
   is causally upstream of or within lung development [PMID 37475871]
9. activity of Muc19 [PMID 37475871]
   is causally upstream of or within digestive tract development [PMID 37475871]
10. activity of Muc19 [PMID 37475871]
   is causally upstream of or within B cell proliferation [PMID 37475871]
11. activity of Muc19 [PMID 37475871]
   is causally upstream of or within chemokine-mediated signaling pathway [PMID 37475871]
12. activity of Muc19 [PMID 37475871]
   is causally upstream of or within gene expression [PMID 37475871]

Gene products: Muc19

Model: Muc19 mouse PMID:37475871